# CYP4F2, cytochrome P450, family 4, subfamily F, polypeptide 2 (Homo sapiens)

Lipid-related gene in the LIPID MAPS Proteome Database (LMP002007). Gene ID 8529. UniProt P78329.

Synonyms: CPF2
Map Location: 19p13.12
EC Number: 1.14.13.194
Summary: This gene encodes a member of the cytochrome P450 superfamily of enzymes. The cytochrome P450 proteins are monooxygenases which catalyze many reactions involved in drug metabolism and synthesis of cholesterol, steroids and other lipids. This protein localizes to the endoplasmic reticulum. The enzyme starts the process of inactivating and degrading leukotriene B4, a potent mediator of inflammation. This gene is part of a cluster of cytochrome P450 genes on chromosome 19. Another member of this family, CYP4F11, is approximately 16 kb away. [provided by RefSeq, Jul 2008]
Biophysicochemical Properties: Kinetic parameters: KM=74.8 uM for leukotriene-B(4) ; KM=1.7 uM for menaquinone-4 (MK-4) ; Vmax=2.42 nmol/min/mg enzyme ; Note=kcat is 0.067 min(-1) with menaquinone-4 (MK-4) as substrate ;
Catalytic Activity: (5Z,8Z,11Z,14Z)-icosatetraenoate + NADPH + O(2) = (5Z,8Z,11Z,14Z)-20-hydroxyicosa-5,8,11,14-tetraenoate + NADP(+) + H(2)O.
Catalytic Activity: (6Z,8E,10E,14Z)-(5S,12R)-5,12-dihydroxyicosa- 6,8,10,14-tetraenoate + NADPH + O(2) = (6Z,8E,10E,14Z)-(5S,12R)- 5,12,20-trihydroxyicosa-6,8,10,14-tetraenoate + NADP(+) + H(2)O.
Catalytic Activity: Phylloquinone + NADPH + O(2) = omega- hydroxyphylloquinone + NADP(+) + H(2)O.
Cofactor: Name=heme; Xref=ChEBI
Disease: Coumarin resistance (CMRES) [MIM
Function: Omega-hydroxylase that oxidizes a variety of structurally unrelated compounds, including steroids, fatty acids and xenobiotics. Plays a key role in vitamin K catabolism by mediating omega-hydroxylation of vitamin K1 (phylloquinone), and menaquinone-4 (MK-4), a form of vitamin K2. Hydroxylation of phylloquinone and MK-4 probably regulates blood coagulation (PubMed:19297519, PubMed:24138531). Also shows arachidonic acid omega-hydroxylase activity in kidney, by mediating conversion of arachidonic acid to 20-hydroxyeicosatetraenoic acid (20-HETE), possibly influencing blood pressure control (PubMed:10660572, PubMed:17341693, PubMed:18574070). Also acts as a leukotriene-B(4) omega-hydroxylase by mediating conversion of leukotriene-B(4) (LTB4) to its omega-hydroxylated metabolite 20-hydroxyleukotriene- B(4) (20-OH LTB4) (PubMed:8026587, PubMed:9799565). {ECO
Pathway: Cofactor degradation; phylloquinone degradation.
Similarity: Belongs to the cytochrome P450 family.
Subcellular Location: Microsome membrane {ECO
Tissue Specificity: Liver. Also present in kidney: specifically expressed in the S2 and S3 segments of proximal tubules in cortex and outer medulla (PubMed:10660572). {ECO
Reactome pathways: Miscellaneous substrates; Synthesis of (16-20)-hydroxyeicosatetraenoic acids (HETE); Synthesis of Leukotrienes (LT) and Eoxins (EX)
GO function: alkane 1-monooxygenase activity (IDA); alpha-tocopherol omega-hydroxylase activity (IDA); arachidonic acid epoxygenase activity (IDA); arachidonic acid omega-hydroxylase activity (IDA); heme binding (IEA); iron ion binding (IEA); leukotriene-B4 20-monooxygenase activity (IDA); oxidoreductase activity, acting on paired donors, with incorporation or reduction of molecular oxygen, NAD(P)H as one donor, and incorporation of one atom of oxygen (IDA); tocotrienol omega-hydroxylase activity (IDA); vitamin-K-epoxide reductase (warfarin-sensitive) activity (IMP)
GO process: arachidonic acid metabolic process (IDA); blood coagulation (TAS); drug metabolic process (IMP); epoxygenase P450 pathway (IDA); icosanoid metabolic process (TAS); leukotriene B4 catabolic process (IDA); leukotriene metabolic process (TAS); long-chain fatty acid metabolic process (IDA); menaquinone catabolic process (IDA); negative regulation of blood coagulation (IMP); negative regulation of icosanoid secretion (IMP); omega-hydroxylase P450 pathway (TAS); oxidation-reduction process (IDA); phylloquinone catabolic process (IDA); positive regulation of icosanoid secretion (IMP); pressure natriuresis (IEP); regulation of blood pressure (IMP); renal water homeostasis (IEP); small molecule metabolic process (TAS); sodium ion homeostasis (IEP); very long-chain fatty acid metabolic process (IDA); vitamin E metabolic process (IDA); vitamin K biosynthetic process (IMP); vitamin K catabolic process (IDA); xenobiotic metabolic process (TAS)
GO component: apical plasma membrane (IDA); cytoplasm (IDA); endoplasmic reticulum membrane (TAS); intracellular membrane-bounded organelle (IDA)
Domains: Cytochrome P450; Cytochrome P450, E-class, group I; Cytochrome P450, conserved site